8-oxoguanine DNA-glycosylase (ExoA family) (EC 4.2.99.18): catalytic mechanism

Human apurinic/apyrimidinic endonuclease I (HAP1) sourced from Homo sapiens is an essential DNA repair enzyme that initiates the removal of apurinic/apyrimidinic sites from DNA, excises 3' replication-blocking moieties and modulates DNA binding activity of several transcriptional regulators. HAP1 recognises abasic sites in ds DNA and makes a single nick in the backbone 5' to the abasic site generating the 3' hydroxyl required by the repair polymerase. Abasic lesions arise at high frequency in DNA due to spontaneous, mutagen induced or glycosylase-mediated hydrolysis of the N-glycosylic bond and represent cytotoxic and mutagenic lesions if uncorrected. HAP1 also exhibits 3'phosphodiesterase, 3'->5' exonuclease and RNase H activity. The Ref-1 (redox effector factor) activity of HAP1 is to regulate the DNA-binding affinity of transcription factors such as Jun/Fos and NF-kB through a redox mechanism.
Reference protein: DNA repair nuclease/redox regulator APEX1, APEX1 (P27695) of Homo sapiens (Human)
Reaction: water (CHEBI:15377) + DNA 8-oxoguanine (CHEBI:137052) => DNA with 3-terminal trans-a,b-unsaturated sugar (CHEBI:137051) + DNA 5'-phosphate (CHEBI:4294) + hydron (CHEBI:15378) + 7,8-dihydro-8-oxoguanine (CHEBI:52617)

Mechanism proposal 1 (rating 2 of 3): Asp210 acts as a general base activating the water molecule for nucleophilic attack on the scissile phosphate. Asn212 positions the water for nucleophilic attack in a hydrogen bond network with Asp210. The pentaphosphate intermediate formed is stabilized by His309, Asp283, the Mg ions and Tyr171. 7,8-dihydro-8-oxoguanine is then cleaved from the phosphate, this cleavage is catalyzed through electrostatic stabilization.
Step 1. Asp210 acts as a general base activating the water molecule for nucleophilic attack on the scissile phosphate. Asn212 positions the water for nucleophilic attack in a hydrogen bond network with Asp210. The pentaphosphate intermediate formed is stabilized by His309, Asp283, the Mg ions and Tyr171.
Step 2. 7,8-dihydro-8-oxoguanine is then cleaved from the phosphate, this cleavage is catalyzed through electrostatic stabilization.
Chemical components: bimolecular nucleophilic addition, overall product formed, overall reactant used, proton transfer, intramolecular elimination
References: The role of Mg2+ and specific amino acid residues in the catalytic reaction of the major human abasic endonuclease: new insights from EDTA-resistant incision of acyclic abasic site analogs and site-directed mutagenesis (PMID:10390343); Novel role of tyrosine in catalysis by human AP endonuclease 1 (PMID:15380100); Substitution of Asp-210 in HAP1 (APE/Ref-1) eliminates endonuclease activity but stabilises substrate binding (PMID:10871340); Investigation of the Role of the Histidine–Aspartate Pair in the Human Exonuclease III-like Abasic Endonuclease, Ape1 (PMID:12758078); Role of AP-endonuclease (Ape1) active site residues in stabilization of the reactant enzyme-DNA complex. (PMID:29344998); Chinese hamster AP endonuclease operates by a two-metal ion assisted catalytic mechanism. (PMID:22209979)

Catalytic residues:
- Glu96 (Glu96 in PDB 1bix chain A, CATH 3.60.10.10): metal ligand
- Asp308 (Asp308 in PDB 1bix chain A, CATH 3.60.10.10): metal ligand
- Asp70 (Asp70 in PDB 1bix chain A, CATH 3.60.10.10): metal ligand
- Asn212 (Asn212 in PDB 1bix chain A, CATH 3.60.10.10): 
- Asp283 (Asp283 in PDB 1bix chain A, CATH 3.60.10.10): electrostatic stabiliser
- His309 (His309 in PDB 1bix chain A, CATH 3.60.10.10): electrostatic stabiliser, metal ligand
- Tyr171 (Tyr171 in PDB 1bix chain A, CATH 3.60.10.10): electrostatic stabiliser, metal ligand
- Asp210 (Asp210 in PDB 1bix chain A, CATH 3.60.10.10): increase nucleophilicity, metal ligand, proton acceptor
